Pathway figure: The AAR pathway that mediates the detection and response to AA limitation
Paper: Influence of Amino Acid Metabolism on Embryonic Stem Cell Function and Differentiation. Michael S Kilberg, et al. Adv Nutr. 2016 Jul;7(4):780S-789S. PMC4942862, F3

Caption: The AAR pathway that mediates the detection and response to AA limitation. AA, amino acid; AAR, amino acid response; ATF4, activating transcription factor 4; eIF2, eukaryotic initiation factor 2; GCN2, general control non-derepressible 2; tRNA, transfer RNA.
